Hexahydro-1,3,5-trinitro-1,3,5-triazine degradation pathway (EAWAG Biocatalysis/Biodegradation Database)

Hexahydro-1,3,5-trinitro-1,3,5-triazine, commonly known as RDX (Royal Demolition eXplosive), is a reduced symmetrical triazine ring compound rendered explosively unstable by the three N-nitro substituents. RDX is a synthetic product that does not occur naturally in the environment. RDX is also known as cyclonite and hexagen. RDX can enter the environment through the manufacturing process or improper handling and disposal methods. Alternatively, RDX can contaminate water and soil from spills or leaks at hazardous waste disposal sites. Airborne contamination of RDX occurs when it is disposed of by burning.
RDX is degraded both aerobically and anaerobically by microorganisms. Rhodococcous sp. strain DN22 degrades RDX aerobically, with accumulation of 4-Nitro-2,4-diazabutanal, a dead-end product. Compounds in brackets are postulated but have not been isolated (Bhushan et al., 2003).

Reactions in order from the starting compound:
1. Hexahydro-1,3,5-trinitro-1,3,5-triazine ([O-][N+](=O)N1CN(CN(C1)[N+]([O-])=O)[N+]([O-])=O) => 1,3-Dinitro-1,2,3,4-tetrahydro-1,3,5-triazine ([O-][N+](=O)N1CN=CN(C1)[N+]([O-])=O) + H+ + NO2-; catalysed by unspecific monooxygenase (EC 1.14.14.1); rule bt0397: Hexahydro-1,3,5-trinitro-1,3,5-triazine to 1,3-Dinitro-1,2,3,4-tetrahydro-1,3,5-triazine; reference: Fournier D, Halasz A, Spain J, Fiurasek P, Hawari J. Appl Environ Microbiol (2002) 68(1): 166-72.
2. 1,3-Dinitro-1,2,3,4-tetrahydro-1,3,5-triazine ([O-][N+](=O)N1CN=CN(C1)[N+]([O-])=O) => 1-Nitro-1,2-dihydro-1,3,5-triazine ([O-][N+](=O)N1CN=CN=C1) + H+ + NO2-; catalysed by unspecific monooxygenase (EC 1.14.14.1); rule bt0397: 1,3-Dinitro-1,2,3,4-tetrahydro-1,3,5-triazine to 1-Nitro-1,2-dihydro-1,3,5-triazine; reference: Bhushan B, Trott S, Spain JC, Halasz A, Paquet L, Hawari J. Appl Environ Microbiol (2003) 69(3): 1347-51.
3. 1-Nitro-1,2-dihydro-1,3,5-triazine ([O-][N+](=O)N1CN=CN=C1) + 2H2O => 1-Nitro-1,3,5-triazinane-2,4-diol (OC1NCN(C(O)N1)[N+]([O-])=O); catalysed by 1-nitro-1,2-dihydro-1,3,5-triazine hydrolase (EC 3.5.99.-); rule bt0398: 1-Nitro-1,2-dihydro-1,3,5-triazine to 1-Nitro-1,3,5-triazinane-2,4-diol; reference: Fournier D, Halasz A, Spain J, Fiurasek P, Hawari J. Appl Environ Microbiol (2002) 68(1): 166-72.
4. 1-Nitro-1,3,5-triazinane-2,4-diol (OC1NCN(C(O)N1)[N+]([O-])=O) + 2H2O => 4-Nitro-2,4-diazabutanal ([O-][N+](=O)NCNC=O) + Formamide (NC=O) + NO2- + 4H+ + 3e-; catalysed by no enzyme named; rule bt0219: Hydroxyaminal to Amine + Amide; rule bt0219: Hydroxyaminal to Amine + Amide; reference: Bhushan B, Trott S, Spain JC, Halasz A, Paquet L, Hawari J. Appl Environ Microbiol (2003) 69(3): 1347-51.
5. 4-Nitro-2,4-diazabutanal ([O-][N+](=O)NCNC=O) => Carbon Dioxide (O=C=O) + NO2; catalysed by no enzyme named; reference: Fournier D, Trott S, Hawari J, Spain J. Appl Environ Microbiol (2005) 71(8): 4199-202.
6. Formamide (NC=O) + H2O => Formate ([O-]C=O) + NH3 + H+; catalysed by formamide hydrolase (EC 3.5.1.-); reference: Fournier D, Halasz A, Spain J, Fiurasek P, Hawari J. Appl Environ Microbiol (2002) 68(1): 166-72.
7. Formate ([O-]C=O) + NAD+ => Carbon Dioxide (O=C=O) + NADH + H+; catalysed by formate dehydrogenase (EC 1.2.1.2); reference: Lamzin VS, Aleshin AE, Strokopytov BV, Yukhnevich MG, Popov VO, Harutyunyan EH, Wilson KS. Eur J Biochem (1992) 206(2): 441-52.
Shares reactions with the pathways: C1 Metabolic Cycle.

Text map:
                Hexahydro-1,3,5-trinitro-1,3,5-triazine
                      Rhodococcus sp. strain DN22
                                   |
                                   | unspecific
                                   | monooxygenase
                                   |
                                   |
                                   v
            [1,3-Dinitro-1,2,3,4-tetrahydro-1,3,5-triazine]
                                   |
                                   | unspecific
                                   | monooxygenase
                                   |
                                   v
                  [1-Nitro-1,2-dihydro-1,3,5-triazine]
                                   |
                                   | 1-nitro-1,2-
                                   | dihydro-1,3,5-
                                   | triazine hydrolase
                                   v
                  [1-Nitro-1,3,5-triazinane-2,4-diol]
                                   |
                                   | A
                                   |
                                   v
                                   |
                                   v
                       4-Nitro-2,4-diazabutanal + [Formamide]
                                                       |
                                                       | formamide hydrolase
                                                       |
                                                       v
                                                    Formate
                                                       |
                                                       | formate
                                                       | dehydrogenase
                                                       |
                                                       v
                                                 Carbon dioxide